EC 4.6.1.1: adenylate cyclase (BRENDA) (part 20 of 25)
Reaction: ATP = 3',5'-cyclic AMP + diphosphate

Molecular weight:
- 101000 Da (Western blot analysis); Apis mellifera [Wachten 2006]
- 103300 Da (x * 103300, isoform AC2, calculated from amino acid sequence); Apis mellifera [Balfanz 2012]
- 107000 Da (x * 107000, isoform AC2, SDS-PAGE); Apis mellifera [Balfanz 2012]
- 108000 Da (Western blot analysis); Apis mellifera [Wachten 2006]
- 108000 Da (x * 108000, deduced from nucleotide sequence, splice variant 3); Plasmodium falciparum [Muhia 2003]
- 110900 Da (sequence analysis); Apis mellifera [Wachten 2006]
- 11200 Da (alpha-subunit); Euglena gracilis [Linder 2006]
- 115000 Da (catalytic unit, SDS-PAGE); Bos taurus [Herman 1976]
- 120000 Da (adenylyl cyclase-V, Western blotting); Mus musculus [Ortiz-Capisano 2007b]
- 120000-140000 Da (SDS-PAGE); Mus musculus [Goettle 2009]
- 123000 Da (AC1, immunoblot analysis); Mus musculus [Conti 2007]
- 123000 Da (AC2, Western immunoblotting); Rattus norvegicus [Nawoschik 2007]
- 125000 Da (immunoblotting, AC1); Cavia porcellus [Mattick 2007]
- 130000 Da (immunoblotting); Rattus norvegicus [Antoni 2006]
- 135000 Da (AC8, immunoblot analysis); Mus musculus [Conti 2007]
- 135000 Da (SDS-PAGE); Bos taurus [Wang 1991]
- 135000 Da (either/or both adenylyl cyclase types V and VI, Western blotting); Mus musculus [Ortiz-Capisano 2007a]
- 140000 Da (immunoblotting, AC8 and AC5/6); Cavia porcellus [Mattick 2007]
- 146600 Da (x * 146600, isoform AC8, calculated from amino acid sequence); Apis mellifera [Balfanz 2012]
- 147000 Da (x * 147000, isoform AC8, SDS-PAGE); Apis mellifera [Balfanz 2012]
- 150000 Da (SDS-PAGE); Bos taurus [Yeager 1985]
- 150000 Da (catalytic subunit, SDS-PAGE); Oryctolagus cuniculus [Pfeuffer 1991]
- 150000 Da (sucrose density gradient centrifugation); Bos taurus [Asbury 1978]
- 171000 Da (x * 171000, immunoblot, full length sAC); Mus musculus, Rattus norvegicus [Jaiswal 2001]
- 175000 Da (equilibrium sedimentation); Bordetella pertussis [Gentile 1990]
- 177000 Da (CyaA); Bordetella pertussis [Cheung 2009]
- 187000 Da (full-length enzyme); Rattus norvegicus [Linder 2006]
- 187000 Da (full-length enzyme variant); Mammalia, Mus musculus [Sadana 2009]
- 187000 Da (soluble isozyme, sequence calculation); Rattus norvegicus [Lomovatskaya 2008]
- 190000 Da (AC9, Western blot analysis); Homo sapiens [Antoni 2006]
- 190000 Da (Western blot analysis); Strongylocentrotus purpuratus [Beltran 2007]
- 190000 Da (full-length form, Western blot analysis); Homo sapiens [Schmid 2007]
- 191000 Da (membrane bound form, sucrose density gradient centrifugation); Rattus norvegicus [Neer 1978]
- 192000 Da (AC9, Western blot analysis); Homo sapiens [Antoni 2006]
- 192000 Da (AC9, immunoblotting); Mus musculus [Antoni 2006]
- 200000-215000 Da; Bordetella pertussis [Masure 1989]
- 200000-215000 Da (gel filtration); Bordetella pertussis [Rogel 1988]
- 200000-215000 Da (influence of Ca2+); Bordetella pertussis [Masure 1988]
- 202000 Da (sucrose density gradient centrifugation); Neurospora crassa [Reig 1982]
- 20500 Da (non-His tagged native construct); Yersinia pestis [Smith 2006]
- 21500 Da (SDS-PAGE); Catenaria anguillulae [Scheib 2018]
- 25000 Da (SDS-PAGE); Spodoptera frugiperda [Kawabe 1996]
- 29000 Da (2 * 29000, wild type, SDS-PAGE); Mycobacterium tuberculosis [Ketkar 2006]
- 358000 Da (sucrose density gradient centrifugation); Bos taurus [Yeager 1985]
- 40000 Da (2 * 40000, SDS-PAGE); Pseudomonas aeruginosa [Topal 2012]
- 40000 Da (gel filtration); Yersinia pestis [Smith 2006]
- 40000 Da (x * 40000, SDS-PAGE); Synechocystis sp. PCC 6803 [Masuda 2004]
- 400000 Da; Euglena gracilis [Linder 2006]
- 41670 Da (predicted after nucleotide sequence analysis); Pseudomonas aeruginosa [Yahr 1998]
- 45000 Da (histidine-tagged auto-inhibitory domain Rv1264N, gel filtration); Mycobacterium tuberculosis [Findeisen 2007]
- 45000 Da (x * 45000, SDS-PAGE); Mycobacterium tuberculosis [Reddy 2001]
- 45000-54000 Da; Bordetella pertussis [Masure 1989, Masure 1988]
- 45000-54000 Da (gel filtration); Bordetella pertussis [Rogel 1988]
- 45000-54000 Da (sedimentation equilibrum centrifugation); Bordetella pertussis [Shattuck 1985]
- 45000-54000 Da (sucrose density gradient centrifugation); Bordetella pertussis [Ladant 1986]
- 46000 Da (1 * 46000, immunoblot, truncated sAC resulting from alternative splicing); Mus musculus, Rattus norvegicus [Jaiswal 2001]
- 46000 Da (2 * 46000, SDS-PAGE); Glutamicibacter nicotianae [Takai 1974]
- 48000 Da (purified active soluble enzyme); Rattus norvegicus [Lomovatskaya 2008]
- 48000 Da (splicing variant); Rattus norvegicus [Linder 2006]
- 48000 Da (x * 48000, SDS-PAGE, proteolytically processed active form); Rattus norvegicus [Buck 1999]
- 49000 Da (gel filtration, recombinant truncated sAC); Mus musculus, Rattus norvegicus [Jaiswal 2001]
- 50000 Da (about, brain and testis cytosolic isozymes); Rattus norvegicus [Farrell 2008b]
- 50000 Da (immunoprecipitation, splice variant of the protein, which is the major functional sAC variant in many tissues); Rattus norvegicus [Paunescu 2008]
- 50000 Da (sAC form in axonemes, Western blot analysis); Homo sapiens [Schmid 2007]
- 50000 Da (testis splice variant); Mammalia, Mus musculus [Sadana 2009]
- 50000 Da (x * 50000, SDS-PAGE); Bordetella pertussis [Selwa 2014]
- 50000-65000 Da (SDS-PAGE); Medicago sativa [Carricarte 1988]
- 500000 Da (gel filtration); Alternaria solani [Jayaswal 1985]
- 510000 Da (sucrose density gradient centrifugation); Amylomyces rouxii [Cantore 1982]
- 56000 Da (water soluble form, sucrose density gradient centrifugation); Rattus norvegicus [Neer 1978]
- 60000-225000 Da (soluble isozymes forms); Solanum tuberosum [Lomovatskaya 2008]
- 69000 Da (SDS-PAGE); Rattus norvegicus [Kornblihtt 1981]
- 75000 Da (Western blot analysis); Homo sapiens [Schmid 2007]
- 75000 Da (degraded sAC, Western blot analysis); Strongylocentrotus purpuratus [Beltran 2007]
- 80000-120000 Da (gene expressed in E. coli, amino acid sequence data); Bordetella pertussis [Glaser 1988]
- 81000 Da (x * 81000, deduced from nucleotide sequence, splice variant 1); Plasmodium falciparum [Muhia 2003]
- 92000-110000 Da; Glutamicibacter nicotianae [Yang 1983, Takai 1974]
- 92000-110000 Da (gel filtration, SDS-PAGE); Escherichia coli [Yang 1983]
- 92000-110000 Da (sucrose density gradient centrifugation); Escherichia coli, Glutamicibacter nicotianae [Tao 1974]
- 94000 Da (beta-subunit); Euglena gracilis [Linder 2006]
- 97000 Da (x * 97000, deduced from nucleotide sequence); Plasmodium falciparum [Weber 2003]
- 98000 Da (x * 98000, deduced from nucleotide sequence); Paramecium tetraurelia [Weber 2003]

pH optimum:
- Rv1647 has its pH optimum in the alkaline pH range; Mycobacterium tuberculosis [Shenoy 2006]
- 4.6; Neurospora crassa [Reig 1982]
- 5.5; Rattus norvegicus [Kornblihtt 1981]
- 5.8; Neurospora crassa [Rosenberg 1983]
- 5.8 (holoenzyme); Mycobacterium tuberculosis [Tews 2005]
- 6 (recombinant CyaB1-maltose binding protein fusion); Anabaena sp. [Tada 2001]
- 6.5 (catalytic domain and the holoenzyme); Mycobacterium tuberculosis [Abdel Motaal 2006]
- 6.8; Amylomyces rouxii [Cantore 1982]
- 6.8-7.4; Alternaria solani [Jayaswal 1985]
- 6.8-7.4 (reverse reaction); Glutamicibacter nicotianae [Takai 1974]
- 7-7.5; Trypanosoma brucei [Martin 1978]
- 7-8; Cavia porcellus, Oryctolagus cuniculus [Drummond 1974]
- 7-9; Rattus norvegicus, Bos taurus, Glutamicibacter nicotianae [Braun 1991, Herman 1976, Takai 1974]
- 7.2 (assay at); Bordetella pertussis [Guo 2008]
- 7.2-7.6; Bombyx mori [Morishima 1978]
- 7.4; Solanum tuberosum [Lomovatskaya 2008]
- 7.4 (assay at); Bacillus anthracis, Rattus norvegicus, Homo sapiens, Mus musculus, Oryctolagus cuniculus, Cricetulus griseus [Spangler 2008, Slotkin 2008, Wann 2009, Baragli 2008, Younes 2008, Brown 2009, Vonk 2008, Mostany 2008, Ryzhov 2009]
- 7.5; Homo sapiens, Mycobacterium avium, Plasmodium falciparum [Reddy 1978, Shenoy 2005, Salazar 2012]
- 7.5 (assay at); Rattus norvegicus, Homo sapiens, Mus musculus [Li 2008, Ramos 2008, Schlicker 2008, Jackson 2009, Sanchez 2009]
- 7.5 (recombinant cyaB1 AC holoenzyme); Anabaena sp. [Kanacher 2002]
- 7.5-8.2; Phycomyces blakesleeanus [Cohen 1980]
- 7.8 (membrane-bound); Bos taurus [Asbury 1978]
- 8 (wild type and mutants H351A, H351N, H351F); Bacillus anthracis [Gupta 2006]
- 8-8.5; Sus scrofa [Forsyth 1978]
- 8.3 (solubilized enzyme); Bos taurus [Asbury 1978]
- 8.5; Escherichia coli, Glutamicibacter nicotianae, Bos taurus, Cavia porcellus, Oryctolagus cuniculus, Pseudomonas aeruginosa [Yang 1983, Herman 1976, Drummond 1974, Fulcher 2010]
- 8.5 (native holoenzyme); Escherichia coli [Linder 2008]
- 8.5-9 (recombinant catalytic domain Cya2-446); Escherichia coli [Linder 2008]
- 8.6 (recombinant AC expressed from synthetic AC gene PfAC526-884); Plasmodium falciparum [Weber 2003]
- 9; Escherichia coli, Glutamicibacter nicotianae [Tao 1974]
- 9-9.5; Escherichia coli, Glutamicibacter nicotianae [Janecek 1980]
- 9.5; Aeromonas hydrophila, Synechocystis sp. [Sismeiro 1998, Hammer 2006]

pH range:
- ciliary beat frequency is stimulated by cAMP independently of intracellular pH; Homo sapiens [Schmid 2007]
- crystal forms of the native and His tagged enzyme appear to require pH below 5; Yersinia pestis [Smith 2006]
- 4.8-8 (holoenzyme); Mycobacterium tuberculosis [Tews 2005]
- 5-8; Mycobacterium tuberculosis [Findeisen 2007]
- 5.3-8 (approx. 20% of maximal activity at pH 5.3, approx. 50% of maximal activity at pH 8.0, recombinant CyaB1-maltose binding protein fusion); Anabaena sp. [Tada 2001]
- 5.5-8 (isolated catalytic domain Rv1264 211-397, uniformly high enzyme activity); Mycobacterium tuberculosis [Tews 2005]
- 5.5-8 (the Rv1264 holoenzyme shows higher adenylyl cyclase activity at pH 6.0. In contrast, the purified cyclase domain shows similar activities at both pH 5.5 and pH 8.0, pH sensing is not a property of any single amino acid in Rv1264 but a property of a network of interactions between the N-terminal and cyclase domains); Mycobacterium tuberculosis [Shenoy 2006]
- 6-8 (upon a shift from pH 8 to 6, Rv1264 is activated 40fold, pH sensitivity is linked to the N-terminal domain); Mycobacterium tuberculosis [Linder 2006]
- 6.5-9 (holoenzyme has a 5fold higher activity at pH 6.5 compared to activity at pH 9, and with the catalytic domain the maximal activity difference in activity is 3fold between pH 6.5 and 7.6); Mycobacterium tuberculosis [Abdel Motaal 2006]
- 6.5-9.5; Synechocystis sp. [Hammer 2006]
- 7-9; Bos taurus, Nocardia erythropolis [Asbury 1978, Ide 1971]
- 7.2-9; Mus musculus [Xie 2006]
- 8-8.6; Escherichia coli, Glutamicibacter nicotianae [Yang 1983]

Temperature optimum:
- 20 °C (assay at); Rattus norvegicus [Stengel 1979]
- 25 °C (assay at); Bacillus anthracis [Spangler 2008]
- 30 °C (assay at); Rattus norvegicus, Oryctolagus cuniculus, Bordetella pertussis, Homo sapiens [Slotkin 2008, Younes 2008, Guo 2008, Brown 2009, Vonk 2008]
- 30 °C (recombinant AC expressed from synthetic AC gene PfAC526-884); Plasmodium falciparum [Weber 2003]
- 35 °C (assay at); Rattus norvegicus [Sanchez 2009]
- 37 °C; Paramecium tetraurelia, Mycobacterium avium [Schultz 1983, Shenoy 2005]
- 37 °C (assay at); Rattus norvegicus, Homo sapiens, Mus musculus, Cricetulus griseus [Li 2008, Wann 2009, Baragli 2008, Mann 2008, Ramos 2008, Schlicker 2008, Jackson 2009, Mostany 2008, Ryzhov 2009]
- 40 °C; Synechocystis sp., Pseudomonas aeruginosa [Hammer 2006, Fulcher 2010]
- 40 °C (recombinant cyaB1 AC holoenzyme); Anabaena sp. [Kanacher 2002]
- 45 °C; Escherichia coli, Glutamicibacter nicotianae [Yang 1983]
- 45 °C (native holoenzyme); Escherichia coli [Linder 2008]
- 47 °C (recombinant catalytic domain Cya2?446); Escherichia coli [Linder 2008]
- 65 °C; Aeromonas hydrophila [Sismeiro 1998]

Temperature range:
- 35-47 °C; Escherichia coli, Glutamicibacter nicotianae [Yang 1983]

pH stability:
- 2-10 (at 0°C); Glutamicibacter nicotianae [Takai 1974]
- 7-9 (at 25°C); Glutamicibacter nicotianae [Takai 1974]

References:
[Masure 1989] Masure, H.R.; Storm, D.R. Characterization of the bacterial cell associated calmodulin-sensitive adenylate cyclase from Bordetella pertussis (1989), Biochemistry, 28, 438-442.
[Rogel 1988] Rogel, A.; Farfel, Z.; Goldschmidt, S.; Shiloach, J.; Hanski, E. Bordetella pertussis adenylate cyclase. Identification of multiple forms of the enzyme by antibodies (1988), J. Biol. Chem., 263, 13310-13316.
[Carricarte 1988] Carricarte, V.C.; Bianchini, G.M.; Muschietti, J.P.; Tellez-Inon, M.T.; Perticari, A.; Torres, N.; Flawia, M.M. Adenylate cyclase activity in a higher plant, alfalfa (Medicago sativa) (1988), Biochem. J., 249, 807-811.
[Ladant 1986] Ladant, D.; Brezin, C.; Alonso, J.M.; Crenon, I.; Guiso, N. Bordetella pertussis adenylate cyclase. Purification, characterization, and radioimmunoassay (1986), J. Biol. Chem., 261, 16264-16269.
[Shattuck 1985] Shattuck, R.L.; Oldenburg, D.J.; Storm, D.R. Purification and characterization of a calmodulin-sensitive adenylate cyclase from Bordetella pertussis (1985), Biochemistry, 24, 6356-6362.
[Jayaswal 1985] Jayaswal, R.K.; Bressan, R.A.; Handa, A.K. Adenylate cyclase form the phytopathogenic fungus Alternaria solani (1985), FEMS Microbiol. Lett., 27, 313-318.
[Yeager 1985] Yeager, R.E.; Heideman, W.; Rosenberg, G.B.; Storm, D.R. Purification of the calmodulin-sensitive adenylate cyclase from bovine cerebral cortex (1985), Biochemistry, 24, 3776-3783.
[Schultz 1983] Schultz, J.E.; Klumpp, S. Adenylate cyclase in cilia from Paramecium (1983), FEBS Lett., 154, 347-350.
[Yang 1983] Yang, J.K.; Epstein, W. Purification and characterization of adenylate cyclase from Escherichia coli K12 (1983), J. Biol. Chem., 258, 3750-3758.
[Rosenberg 1983] Rosenberg, G.B.; Pall, M.L. Characterization of an ATP-Mg2+-dependent guanine nucleotide-stimulated adenylate cyclase from Neurospora crassa (1983), Arch. Biochem. Biophys., 221, 243-253.
[Reig 1982] Reig, J.A.; Kornbliht, A.R.; Flawia, M.M.; Torres, H.N. Soluble adenylate cyclase activity in Neurospora crassa (1982), Biochem. J., 207, 43-49.
[Cantore 1982] Cantore, M.L.; Passeron, S. Kinetic properties, solubilization, and molecular characterization of Mucor rouxii adenylate cyclase (1982), Arch. Biochem. Biophys., 219, 1-11.
[Kornblihtt 1981] Kornblihtt, A.R.; Flawia, M.M.; Torres, H.N. Manganese ion dependent adenylate cyclase activity in rat testes: purification and properties (1981), Biochemistry, 20, 1262-1267.
[Janecek 1980] Janecek, J.; Naprstek, J.; Dobrova, Z.; Jiresova, M.; Spizek, J. Characterization of adenylate cyclase from Escherichia coli (1980), Folia Microbiol. (Praha), 25, 361-368.
[Cohen 1980] Cohen, R.J.; Ness, J.L.; Whiddon, S.M. Adenylate cyclase from Phycomyces sporangiophore (1980), Phytochemistry, 19, 1913-1918.
[Stengel 1979] Stengel, D.; Hanoune, J. Solubilization and physical characterization of the adenylate cyclase from rat-liver plasma membranes (1979), Eur. J. Biochem., 102, 21-34.
[Martin 1978] Martin, B.R.; Voorheis, H.P.; Kenedy, E.L. Adenylate cyclase in bloodstream forms of Trypanosoma (Trypanozoon) brucei sp. (1978), Biochem. J., 175, 207-212.
[Morishima 1978] Morishima, I. Adenylate cyclase in silkworm. Properties of the enzyme in pupal fat body (1978), J. Biochem., 84, 1495-1500.
[Neer 1978] Neer, E.J. Physical and functional properties of adenylate cyclase from mature rat testis (1978), J. Biol. Chem., 253, 5808-5812.
[Asbury 1978] Asbury, R.F.; Cook, G.H.; Wolff, J. Soluble adenylate cyclase from thyroid membranes (1978), J. Biol. Chem., 253, 5286-5292.
[Reddy 1978] Reddy, N.B.; Oliver, K.L.; Festoff, B.W.; Engel, W.K. Adenylate cyclase system of human skeletal muscle subcellular distribution and general problems (1978), Biochim. Biophys. Acta, 540, 371-388.
[Forsyth 1978] Forsyth, G.W.; Hamilton, D.L.; Goertz, K.E.; Oliphant, L.W. Some comparative properties and localization of porcine jejunal adenylate cyclase (1978), Can. J. Biochem., 56, 280-286.
[Braun 1991] Braun, T. Purification of soluble form of adenylyl cyclase from testes (1991), Methods Enzymol., 195, 130-136.
[Herman 1976] Herman, C.A.; Zahler, W.L.; Doak, G.A.; Campbell, B.J. Bull sperm adenylate cyclase: localization and partial characterization (1976), Arch. Biochem. Biophys., 177, 622-629.
[Pfeuffer 1991] Pfeuffer, E.; Mollner, S.; Pfeuffer, T. Purification of adenylyl cyclase from heart and brain (1991), Methods Enzymol., 195, 83-91.
[Tao 1974] Tao, M. Preparation and properties of adenylate cyclase from Escherichia coli (1974), Methods Enzymol., 38C, 155-160.
[Drummond 1974] Drummond, G.I.; Severson, D.L. Preparation and characterization of adenylate cyclase from heart and skeletal muscle (1974), Methods Enzymol., 38C, 143-149.
[Takai 1974] Takai, K.; Kurashina, Y.; Suzuki-Hori, C.; Okamoto, H.; Hayaishi, O. Adenylate cyclase from Brevibacterium liquefaciens. I. Purification, crystallization, and some properties (1974), J. Biol. Chem., 249, 1965-1972.
[Gentile 1990] Gentile, F.; Knipling, L.G.; Sackett, D.L.; Wolff, J. Invasive adenylyl cyclase of Bordetella pertussis. Physical, catalytic, and toxic properties (1990), J. Biol. Chem., 265, 10686-10692.
[Kawabe 1996] Kawabe, J.I.; Toya, Y.; Schencke, C.; Oka, N.; Ebina, T.; Ishikawa, Y. Soluble adenylyl cyclase from Spodoptera frugiperda (Sf9) cells. Purification and biochemical characterization (1996), J. Biol. Chem., 271, 20132-20137.
[Sismeiro 1998] Sismeiro, O.; Trotot, P.; Bibille, F.; Vivares, C.; Danchin, A. Aeromonas hydrophila adenylyl cyclase 2: a new class of adenylyl cyclases with thermophilic properties and sequence similarities to proteins from hyperthermophilic archaebacteria (1998), J. Bacteriol., 180, 3339-3344.
[Masure 1988] Masure, H.R.; Oldenburg, D.J.; Donovan, M.G.; Shattuck, R.L.; Storm, D.R. The interaction of Ca2+ with the calmodulin-sensitive adenylate cyclase from Bordetella pertussis (1988), J. Biol. Chem., 263, 6933-6940.
[Ide 1971] Ide, M. Adenyl cyclase of bacteria (1971), Arch. Biochem. Biophys., 144, 262-268.
[Glaser 1988] Glaser, P.; Landant, D.; Sezer, O.; Pichot, F.; Ullmann, A.; Danchin, A. The calmodulin-sensitive adenylate cyclase of Bordetella pertussis: cloning and expression in Escherichia coli (1988), Mol. Microbiol., 2, 19-30.
[Wang 1991] Wang, P.; Storm, D.R. Purification and characterization of calmodulin-sensitive adenylyl cyclase from bovine brain (1991), Methods Enzymol., 195, 65-82.
[Weber 2003] Weber, J.H.; Vishnyakov, A.; Hambach, K.; Schultz, A.; Schultz, J.E.; Linder, J.U. Adenylyl cyclases from Plasmodium, Paramecium and Tetrahymena are novel ion channel/enzyme fusion proteins (2003), Cell. Signal., 16, 115-125.
[Kanacher 2002] Kanacher, T.; Schultz, A.; Linder, J.U.; Schultz, J.E. A GAF-domain-regulated adenylyl cyclase from Anabaena is a self-activating cAMP switch (2002), EMBO J., 21, 3672-3680.
[Jaiswal 2001] Jaiswal, B.S.; Conti, M. Identification and functional analysis of splice variants of the germ cell soluble adenylyl cyclase (2001), J. Biol. Chem., 276, 31698-31708.
[Reddy 2001] Reddy, S.K.; Kamireddi, M.; Dhanireddy, K.; Young, L.; Davis, A.; Reddy, P.T. Eukaryotic-like adenylyl cyclases in Mycobacterium tuberculosis H37Rv: cloning and characterization (2001), J. Biol. Chem., 276, 35141-35149.
[Muhia 2003] Muhia, D.K.; Swales, C.A.; Eckstein-Ludwig, U.; Saran, S.; Polley, S.D.; Kelly, J.M.; Schaap, P.; Krishna, S.; Baker, D.A. Multiple splice variants encode a novel adenylyl cyclase of possible plastid origin expressed in the sexual stage of the malaria parasite Plasmodium falciparum (2003), J. Biol. Chem., 278, 22014-22022.
[Tada 2001] Tada, T.; Sekimoto, H.; Ohmori, M. Biochemical characterization of an adenylate cyclase, CyaB1, in the cyanobacterium Anabaena sp. strain PCC 7120 (2001), J. Plant Res., 114, 387-394.
[Buck 1999] Buck, J.; Sinclair, M.L.; Schapal, L.; Cann, M.J.; Levin, L.R. Cytosolic adenylyl cyclase defines a unique signaling molecule in mammals (1999), Proc. Natl. Acad. Sci. USA, 96, 79-84.
[Gupta 2006] Gupta, M.; Alam, S.; Bhatnagar, R. Kinetic characterization and ligand binding studies of His351 mutants of Bacillus anthracis adenylate cyclase (2006), Arch. Biochem. Biophys., 446, 28-34.
[Shenoy 2005] Shenoy, A.R.; Srinivas, A.; Mahalingam, M.; Visweswariah, S.S. An adenylyl cyclase pseudogene in Mycobacterium tuberculosis has a functional ortholog in Mycobacterium avium (2005), Biochimie, 87, 557-563.
[Masuda 2004] Masuda, S.; Ono, T.a. Biochemical characterization of the major adenylyl cyclase, Cya1, in the cyanobacterium Synechocystis sp. PCC 6803 (2004), FEBS Lett., 577, 255-258.
[Ketkar 2006] Ketkar, A.D.; Shenoy, A.R.; Ramagopal, U.A.; Visweswariah, S.S.; Suguna, K. A Structural Basis for the Role of Nucleotide Specifying Residues in Regulating the Oligomerization of the Rv1625c Adenylyl Cyclase from M. tuberculosis (2006), J. Mol. Biol., 356, 904-916.
[Yahr 1998] Yahr, T.L.; Vallis, A.J.; Hancock, M.K.; Barbieri, J.T.; Frank, D.W. ExoY, an adenylate cyclase secreted by the Pseudomonas aeruginosa type III system (1998), Proc. Natl. Acad. Sci. USA, 95, 13899-13904.
[Tews 2005] Tews, I.; Findeisen, F.; Sinning, I.; Schultz, A.; Schultz, J.E.; Linder, J.U. The Structure of a pH-Sensing Mycobacterial Adenylyl Cyclase Holoenzyme (2005), Science, 308, 1020-1023.
[Smith 2006] Smith, N.; Kim, S.K.; Reddy, P.T.; Gallagher, D.T. Crystallization of the class IV adenylyl cyclase from Yersinia pestis (2006), Acta Crystallogr. Sect. F, 62, 200-204.
[Paunescu 2008] Paunescu, T.G.; Da Silva, N.; Russo, L.M.; McKee, M.; Lu, H.A.; Breton, S.; Brown, D. Association of soluble adenylyl cyclase with the V-ATPase in renal epithelial cells (2008), Am. J. Physiol. Renal Physiol., 294, F130-F138.
[Beltran 2007] Beltran, C.; Vacquier, V.D.; Moy, G.; Chen, Y.; Buck, J.; Levin, L.R.; Darszon, A. Particulate and soluble adenylyl cyclases participate in the sperm acrosome reaction (2007), Biochem. Biophys. Res. Commun., 358, 1128-1135.
[Hammer 2006] Hammer, A.; Hodgson, D.R.; Cann, M.J. Regulation of prokaryotic adenylyl cyclases by CO2 (2006), Biochem. J., 396, 215-218.
[Linder 2006] Linder, J.U. Class III adenylyl cyclases: molecular mechanisms of catalysis and regulation (2006), Cell. Mol. Life Sci., 63, 1736-1751.
[Xie 2006] Xie, F.; Garcia, M.A.; Carlson, A.E.; Schuh, S.M.; Babcock, D.F.; Jaiswal, B.S.; Gossen, J.A.; Esposito, G.; van Duin, M.; Conti, M. Soluble adenylyl cyclase (sAC) is indispensable for sperm function and fertilization (2006), Dev. Biol., 296, 353-362.
[Abdel Motaal 2006] Abdel Motaal, A.; Tews, I.; Schultz, J.E.; Linder, J.U. Fatty acid regulation of adenylyl cyclase Rv2212 from Mycobacterium tuberculosis H37Rv (2006), FEBS J., 273, 4219-4228.
[Shenoy 2006] Shenoy, A.R.; Visweswariah, S.S. Mycobacterial adenylyl cyclases: biochemical diversity and structural plasticity (2006), FEBS Lett., 580, 3344-3352.
[Ortiz-Capisano 2007a] Ortiz-Capisano, M.C.; Ortiz, P.A.; Harding, P.; Garvin, J.L.; Beierwaltes, W.H. Decreased intracellular calcium stimulates renin release via calcium-inhibitable adenylyl cyclase (2007), Hypertension, 49, 162-169.
[Ortiz-Capisano 2007b] Ortiz-Capisano, M.C.; Ortiz, P.A.; Harding, P.; Garvin, J.L.; Beierwaltes, W.H. Adenylyl cyclase isoform v mediates renin release from juxtaglomerular cells (2007), Hypertension, 49, 618-624.
[Schmid 2007] Schmid, A.; Sutto, Z.; Nlend, M.C.; Horvath, G.; Schmid, N.; Buck, J.; Levin, L.R.; Conner, G.E.; Fregien, N.; Salathe, M. Soluble adenylyl cyclase is localized to cilia and contributes to ciliary beat frequency regulation via production of cAMP (2007), J. Gen. Physiol., 130, 99-109.
[Findeisen 2007] Findeisen, F.; Linder, J.U.; Schultz, A.; Schultz, J.E.; Bruegger, B.; Wieland, F.; Sinning, I.; Tews, I. The structure of the regulatory domain of the adenylyl cyclase Rv1264 from Mycobacterium tuberculosis with bound oleic acid (2007), J. Mol. Biol., 369, 1282-1295.
[Wachten 2006] Wachten, S.; Schlenstedt, J.; Gauss, R.; Baumann, A. Molecular identification and functional characterization of an adenylyl cyclase from the honeybee (2006), J. Neurochem., 96, 1580-1590.
[Nawoschik 2007] Nawoschik, S.P.; Olsen, M.; Smith, D.L.; Khawaja, X. Stable expression of adenylyl cyclase 2 leads to the functional rescue of human 5-HT6 receptor in a CHODUKX cell line (2007), J. Pharmacol. Toxicol. Methods, 55, 323-331.
[Mattick 2007] Mattick, P.; Parrington, J.; Odia, E.; Simpson, A.; Collins, T.; Terrar, D. Ca2+-stimulated adenylyl cyclase isoform AC1 is preferentially expressed in guinea-pig sino-atrial node cells and modulates the I(f) pacemaker current (2007), J. Physiol., 582, 1195-1203.
[Antoni 2006] Antoni, F.A.; Wiegand, U.K.; Black, J.; Simpson, J. Cellular localisation of adenylyl cyclase: a post-genome perspective (2006), Neurochem. Res., 31, 287-295.
[Conti 2007] Conti, A.C.; Maas, J.W.; Muglia, L.M.; Dave, B.A.; Vogt, S.K.; Tran, T.T.; Rayhel, E.J.; Muglia, L.J. Distinct regional and subcellular localization of adenylyl cyclases type 1 and 8 in mouse brain (2007), Neuroscience, 146, 713-729.
[Li 2008] Li, Y.; Descorbeth, M.; Anand-Srivastava, M.B. Role of oxidative stress in high glucose-induced decreased expression of Gialpha proteins and adenylyl cyclase signaling in vascular smooth muscle cells (2008), Am. J. Physiol. Heart Circ. Physiol., 294, H2845-H2854.
[Spangler 2008] Spangler, C.M.; Spangler, C.; Goettle, M.; Shen, Y.; Tang, W.J.; Seifert, R.; Schaeferling, M. A fluorimetric assay for real-time monitoring of adenylyl cyclase activity based on terbium norfloxacin (2008), Anal. Biochem., 381, 86-93.
[Linder 2008] Linder, J.U. Structure-function relationships in Escherichia coli adenylate cyclase (2008), Biochem. J., 415, 449-454.
[Slotkin 2008] Slotkin, T.A.; Ryde, I.T.; Mackillop, E.A.; Bodwell, B.E.; Seidler, F.J. Adolescent nicotine administration changes the responses to nicotine given subsequently in adulthood: adenylyl cyclase cell signaling in brain regions during nicotine administration and withdrawal, and lasting effects (2008), Brain Res. Bull., 76, 522-530.
[Wann 2009] Wann, B.P.; DAnjou, B.; Bah, T.M.; Webster, H.H.; Godbout, R.; Rousseau, G. Effect of olfactory bulbectomy on adenylyl cyclase activity in the limbic system (2009), Brain Res. Bull., 79, 32-36.
[Baragli 2008] Baragli, A.; Grieco, M.L.; Trieu, P.; Villeneuve, L.R.; Hebert, T.E. Heterodimers of adenylyl cyclases 2 and 5 show enhanced functional responses in the presence of Galpha s (2008), Cell. Signal., 20, 480-492.
[Mann 2008] Mann, L.; Heldman, E.; Shaltiel, G.; Belmaker, R.H.; Agam, G. Lithium preferentially inhibits adenylyl cyclase V and VII isoforms (2008), Int. J. Neuropsychopharmacol., 11, 533-539.
[Younes 2008] Younes, A.; Lyashkov, A.E.; Graham, D.; Sheydina, A.; Volkova, M.V.; Mitsak, M.; Vinogradova, T.M.; Lukyanenko, Y.O.; Li, Y.; Ruknudin, A.M.; Boheler, K.R.; van Eyk, J.; Lakatta, E.G. Ca2+-stimulated basal adenylyl cyclase activity localization in membrane lipid microdomains of cardiac sinoatrial nodal pacemaker cells (2008), J. Biol. Chem., 283, 14461-14468.
[Guo 2008] Guo, Q.; Jureller, J.E.; Warren, J.T.; Solomaha, E.; Florian, J.; Tang, W.J. Protein-protein docking and analysis reveal that two homologous bacterial adenylyl cyclase toxins interact with calmodulin differently (2008), J. Biol. Chem., 283, 23836-23845.
[Ramos 2008] Ramos, L.S.; Zippin, J.H.; Kamenetsky, M.; Buck, J.; Levin, L.R. Glucose and GLP-1 stimulate cAMP production via distinct adenylyl cyclases in INS-1E insulinoma cells (2008), J. Gen. Physiol., 132, 329-338.
[Schlicker 2008] Schlicker, C.; Rauch, A.; Hess, K.C.; Kachholz, B.; Levin, L.R.; Buck, J.; Steegborn, C. Structure-based development of novel adenylyl cyclase inhibitors (2008), J. Med. Chem., 51, 4456-4464.
[Jackson 2009] Jackson, C.R.; Chaurasia, S.S.; Zhou, H.; Haque, R.; Storm, D.R.; Michael Iuvone, P. Essential roles of dopamine D4 receptors and the type 1 adenylyl cyclase in photic control of cyclic AMP in photoreceptor cells (2009), J. Neurochem., 109, 148-157.
[Brown 2009] Brown, J.T.; Kant, A.; Mailman, R.B. Rapid, semi-automated, and inexpensive radioimmunoassay of cAMP: Application in GPCR-mediated adenylate cyclase assays (2009), J. Neurosci. Methods, 177, 261-266.
[Vonk 2008] Vonk, A.; Reinart, R.; Rinken, A. Modulation of adenylyl cyclase activity in rat striatal homogenate by dopaminergic receptors (2008), J. Pharmacol. Sci., 108, 63-70.
[Lomovatskaya 2008] Lomovatskaya, L.A.; Romanenko, A.S.; Filinova, N.V. Plant adenylate cyclases (2008), J. Recept. Signal Transduct. Res., 28, 531-542.
[Cheung 2009] Cheung, G.Y.; Kelly, S.M.; Jess, T.J.; Prior, S.; Price, N.C.; Parton, R.; Coote, J.G. Functional and structural studies on different forms of the adenylate cyclase toxin of Bordetella pertussis (2009), Microb. Pathog., 46, 36-42.
[Sanchez 2009] Sanchez, G.; Colettis, N.; Vazquez, P.; Cervenansky, C.; Aguirre, A.; Quillfeldt, J.A.; Jerusalinsky, D.; Kornisiuk, E. Muscarinic inhibition of hippocampal and striatal adenylyl cyclase is mainly due to the M(4) receptor (2009), Neurochem. Res., 34, 1363-1371.
[Mostany 2008] Mostany, R.; Diaz, A.; Valdizan, E.M.; Rodriguez-Munoz, M.; Garzon, J.; Hurle, M.A. Supersensitivity to mu-opioid receptor-mediated inhibition of the adenylyl cyclase pathway involves pertussis toxin-resistant Galpha protein subunits (2008), Neuropharmacology, 54, 989-997.
[Sadana 2009] Sadana, R.; Dessauer, C.W. Physiological roles for G protein-regulated adenylyl cyclase isoforms: insights from knockout and overexpression studies (2009), Neurosignals, 17, 5-22.
[Farrell 2008b] Farrell, J.; Ramos, L.; Tresguerres, M.; Kamenetsky, M.; Levin, L.R.; Buck, J. Somatic soluble adenylyl cyclase isoforms are unaffected in Sacy tm1Lex/Sacy tm1Lex knockout mice (2008), PLoS ONE, 3, e3251.
[Ryzhov 2009] Ryzhov, S.; Zaynagetdinov, R.; Goldstein, A.E.; Matafonov, A.; Biaggioni, I.; Feoktistov, I. Differential role of the carboxy-terminus of the A(2B) adenosine receptor in stimulation of adenylate cyclase, phospholipase Cbeta, and interleukin-8 (2009), Purinergic Signal., 5, 289-298.
[Goettle 2009] Goettle, M.; Geduhn, J.; Koenig, B.; Gille, A.; Hoecherl, K.; Seifert, R. Characterization of mouse heart adenylyl cyclase (2009), J. Pharmacol. Exp. Ther., 329, 1156-1165.
[Fulcher 2010] Fulcher, N.B.; Holliday, P.M.; Klem, E.; Cann, M.J.; Wolfgang, M.C. The Pseudomonas aeruginosa Chp chemosensory system regulates intracellular cAMP levels by modulating adenylate cyclase activity (2010), Mol. Microbiol., 76, 889-904.
[Balfanz 2012] Balfanz, S.; Ehling, P.; Wachten, S.; Jordan, N.; Erber, J.; Mujagic, S.; Baumann, A. Functional characterization of transmembrane adenylyl cyclases from the honeybee brain (2012), Insect Biochem. Mol. Biol., 42, 435-445.
[Selwa 2014] Selwa, E.; Davi, M.; Chenal, A.; Sotomayor-Perez, A.C.; Ladant, D.; Malliavin, T.E. Allosteric activation of Bordetella pertussis adenylyl cyclase by calmodulin: molecular dynamics and mutagenesis studies (2014), J. Biol. Chem., 289, 21131-21141.
[Topal 2012] Topal, H.; Fulcher, N.B.; Bitterman, J.; Salazar, E.; Buck, J.; Levin, L.R.; Cann, M.J.; Wolfgang, M.C.; Steegborn, C. Crystal structure and regulation mechanisms of the CyaB adenylyl cyclase from the human pathogen Pseudomonas aeruginosa (2012), J. Mol. Biol., 416, 271-286.
[Salazar 2012] Salazar, E.; Bank, E.M.; Ramsey, N.; Hess, K.C.; Deitsch, K.W.; Levin, L.R.; Buck, J. Characterization of Plasmodium falciparum adenylyl cyclase-beta and its role in erythrocytic stage parasites (2012), PLoS ONE, 7, e39769.
[Scheib 2018] Scheib, U.; Broser, M.; Constantin, O.M.; Yang, S.; Gao, S.; Mukherjee, S.; Stehfest, K.; Nagel, G.; Gee, C.E.; Hegemann, P5 Rhodopsin-cyclases for photocontrol of cGMP/cAMP and 2.3 A structure of the adenylyl cyclase domain (2018), Nat. Commun., 9, 2046 .